2-ethylhexyl 2,3,4,5-tetrabromobenzoate
Oryzias latipes, Comparative Toxicogenomics Database, MeSH C576261

Interactions in context:
- [bis(2-ethylhexyl) 2,3,4,5-tetrabromophthalate co-treated with 2-ethylhexyl 2,3,4,5-tetrabromobenzoate] results in increased expression of ANXA10 mRNA (PMID 25461741)
- [bis(2-ethylhexyl) 2,3,4,5-tetrabromophthalate co-treated with 2-ethylhexyl 2,3,4,5-tetrabromobenzoate] results in decreased expression of CYP17 mRNA (PMID 25461741)
- [bis(2-ethylhexyl) 2,3,4,5-tetrabromophthalate co-treated with 2-ethylhexyl 2,3,4,5-tetrabromobenzoate] results in decreased expression of ESR1 mRNA (PMID 25461741)
- [bis(2-ethylhexyl) 2,3,4,5-tetrabromophthalate co-treated with 2-ethylhexyl 2,3,4,5-tetrabromobenzoate] results in decreased expression of ESR2 mRNA (PMID 25461741)
- [bis(2-ethylhexyl) 2,3,4,5-tetrabromophthalate co-treated with 2-ethylhexyl 2,3,4,5-tetrabromobenzoate] results in decreased expression of HSD3B1 mRNA (PMID 25461741)
- [bis(2-ethylhexyl) 2,3,4,5-tetrabromophthalate co-treated with 2-ethylhexyl 2,3,4,5-tetrabromobenzoate] results in decreased expression of INHBA mRNA (PMID 25461741)
- [bis(2-ethylhexyl) 2,3,4,5-tetrabromophthalate co-treated with 2-ethylhexyl 2,3,4,5-tetrabromobenzoate] results in increased expression of VIT-6 mRNA (PMID 25461741)

Effects on cell and tissue processes:
- [bis(2-ethylhexyl) 2,3,4,5-tetrabromophthalate co-treated with 2-ethylhexyl 2,3,4,5-tetrabromobenzoate] results in decreased negative regulation of oviposition (PMID 25461741)
